Relations of Homo sapiens MPHOSPH6 in Comparative Toxicogenomics Database, through Pathway Commons
Pathway Commons computed the links between genes from records about chemicals. Many just mean that two genes share a chemical or a treatment in the cited papers.

MPHOSPH6 is affected by (-)-epigallocatechin 3-gallate [PMID 22079256]; 2-palmitoylglycerol [PMID 37199045]; CGP 52608 [PMID 28238834]; FR900359 [PMID 37730182]; aflatoxin B1 [PMID 27153756]; all-trans-retinoic acid [PMID 33167477]; atrazine [PMID 22378314]; calcitriol [PMID 16002434]; cisplatin [PMID 27392435]; cobalt dichloride [PMID 19320972]; curcumin [PMID 18421014]; cyclosporin A [PMID 25562108]; cylindrospermopsin [PMID 30905859]; hydrogen peroxide [PMID 18951874]; methotrexate [PMID 24449571]; methylparaben [PMID 31745603]; nickel sulfate [PMID 22714537]; paclitaxel [PMID 15907983]; paracetamol [PMID 22230336]; potassium chromate [PMID 22079256]; silicon dioxide [PMID 25895662]; sulforaphane [PMID 31838189]; sunitinib [PMID 31533062]; thapsigargin [PMID 22378314]; theophylline [PMID 18951874].
MPHOSPH6 is affected by tunicamycin [PMID 22378314]; vorinostat [PMID 27188386]; zinc sulfate [PMID 16330358].
MPHOSPH6 is in a complex with RORA.